Curated chemical-gene interactions, Comparative Toxicogenomics Database
Organism: Mus musculus

Interactions in context:
- the compound inhibits the reaction [Ovalbumin results in increased expression of IL4 mRNA] (PMID 31672514)
- the compound inhibits the reaction [Ovalbumin results in increased secretion of IL4 protein] (PMID 31672514)
- the compound inhibits the reaction [Ovalbumin results in increased expression of TAC1 protein] (PMID 31672514)
- the compound inhibits the reaction [Ovalbumin results in increased expression of TNF mRNA] (PMID 31672514)
- the compound inhibits the reaction [Ovalbumin results in increased secretion of TNF protein] (PMID 31672514)

Effects on cell and tissue processes:
- the compound inhibits the reaction [Ovalbumin results in increased histamine secretion], in Serum (PMID 31672514)
- the compound inhibits the reaction [Ovalbumin results in increased mast cell degranulation], in Eye, Conjunctiva (PMID 31672514)

Compound: Olopatadine Hydrochloride (MeSH D000069605)
